UNC5CL: innate immunity interactions
Curated in InnateDB. Organism: Homo sapiens.

- IRAK4 interacts with UNC5CL (physical association). anti tag coimmunoprecipitation, epithelial cell, embryonic kidney cell line, PMID 22158417
- UNC5CL interacts with IRAK1 (physical association). anti tag coimmunoprecipitation, epithelial cell, embryonic kidney cell line, PMID 22158417